A biosynthetic gene cluster
Organism: Kitasatospora aburaviensis (NCBI taxon 67265)
Biosynthetic class: PKS
Locus: KC894072.1
Annotation: completeness unknown, quality questionable.

Genes, in cluster order
ebeA (AGY62753.1; 1006 aa, + strand): EbeA. predicted role: biosynthetic; domain order PKS_KS(Hybrid-KS) - PKS_AT - ACP - PKS_Docking_Cterm
ebeB (AGY62754.1; 2204 aa, + strand): EbeB. predicted role: biosynthetic; domain order PKS_Docking_Nterm - PKS_KS(Modular-KS) - PKS_AT - PKS_DH - PKS_ER - PKS_KR - PKS_PP - PKS_Docking_Cterm
ebeC (AGY62755.1; 1586 aa, + strand): EbeC. predicted role: biosynthetic; domain order PKS_Docking_Nterm - PKS_KS(Modular-KS) - PKS_AT - PKS_KR - PKS_PP - PKS_Docking_Cterm
ebeD (AGY62756.1; 717 aa, + strand): EbeD. predicted role: biosynthetic, additional; domain order PKS_Docking_Nterm - PKS_KS(Modular-KS)
ebeE (AGY62757.1; 709 aa, + strand): EbeE. predicted role: biosynthetic, additional; domain order PKS_DH
ebeF (AGY62758.1; 2469 aa, + strand): EbeF. predicted role: biosynthetic; domain order PKS_KR - ACP - PKS_KS(Modular-KS) - PKS_AT - PKS_DH - PKS_ER - PKS_KR - PKS_PP - PKS_Docking_Cterm
ebeG (AGY62759.1; 2178 aa, + strand): EbeG. predicted role: biosynthetic; domain order PKS_KS(Modular-KS) - PKS_AT - PKS_KR - PKS_PP - PKS_KS(Modular-KS)
orf1 (AGY62760.1; 565 aa, - strand): Orf1. predicted role: biosynthetic, additional; domain order AMP-binding
AGY62761.1 (291 aa, + strand): reductase. predicted role: biosynthetic, additional; domain order PKS_KR
AGY62762.1 (268 aa, - strand): hypothetical protein

References: PMID 23801186

This cluster makes ebelactone A, ebelactone B (MIBiG BGC0000051).

Compounds
ebelactone A: C20H34O4, 338.2457 Da; SMILES CC[C@@H](C)[C@H]([C@H](C)C(=O)[C@H](C)/C=C(\C)/C[C@H](C)[C@H]1[C@@H](C(=O)O1)C)O; bioactivity: antifungal; database ids pubchem:6436820
ebelactone B: C21H36O4, 352.2614 Da; SMILES CC[C@H]1[C@@H](OC1=O)[C@@H](C)C/C(=C/[C@@H](C)C(=O)[C@@H](C)[C@@H]([C@H](C)CC)O)/C; bioactivity: antifungal; database ids pubchem:6436821